Decrease, Fecundity (F3)
Key event 1781, AOP-Wiki

Level of organisation: Individual
Upstream events: Decrease, Oogenesis (F3)
Downstream events: Decrease, Population growth rate

Part of:
- DNA methyltransferase inhibition leading to transgenerational effects (1) (AOP 340, as adverse outcome)
- DNA methyltransferase inhibition leading to transgenerational effects (2) (AOP 341, as adverse outcome)